The Heteromeric Odorant Receptor Channel (HORC) Family (TC 1.A.69)
============================================================

Transporter Classification Database family. Class 1: Channels/Pores; subclass 1.A: α-Type Channels.

In insects, each olfactory sensory neuron expresses between one and three ligand-binding members of the olfactory receptor (OR) gene family, along with the highly conserved and broadly expressed Or83b co-receptor. The functional insect OR consists of a heteromeric complex of unknown stoichiometry but comprising at least one variable odorant-binding subunit and one constant Or83b family subunit. Insect ORs lack homology to G-protein-coupled chemosensory receptors in vertebrates and possess a distinct seven-transmembrane topology with the amino terminus located intracellularly. Sato et al. (2008) and Touhara (2009) showed that heteromeric insect ORs comprise a new class of ligand-activated non-selective cation channels. Heterologous cells expressing silkmoth, fruitfly or mosquito heteromeric OR complexes show extracellular Ca2+ influx and cation-non-selective ion conductance on stimulation with odorant or pheromone. Odour-evoked OR currents are independent of known G-protein-coupled second messenger pathways. The fast response kinetics and OR-subunit-dependent K+ ion selectivity of the insect OR complex support the hypothesis that the complex between OR and Or83b itself confers channel activity. The ligand (odorant)-gated ion channels formed by an insect OR complex seem to be the basis for a unique strategy that insects have acquired to respond to the olfactory environment (Sato et al., 2008). These odorant receptors have been reviewed (Wicher 2015).

Insect odorant receptors are composed of conventional odorant receptors (for example, Or22a), dimerized with a ubiquitously expressed chaperone protein, such as Or83b in Drosophila. Or83b has a structure akin to GPCRs, but has an inverted orientation in the plasma membrane. However, G proteins are expressed in insect olfactory receptor neurons, and olfactory perception is modified by mutations affecting the cAMP transduction pathway. Application of odorants to mammalian cells co-expressing Or22a and Or83b results in non-selective cation currents activated by means of ionotropic and metabolotropic pathways, and a subsequent increase in the intracellular Ca2+ concentration (Wicher et al., 2008). Expression of Or83b alone leads to functional ion channels not directly responding to odorants, but being directly activated by intracellular cAMP or cGMP. Insect odorant receptors thus form ligand-gated channels as well as complexes of odorant-sensing units and cyclic-nucleotide-activated non-selective cation channels. They, thereby, provide rapid and transient as well as sensitive and prolonged odorant signalling (Wicher et al., 2008). Their evolution, development, gene expression and funtion have been discussed by Yan et al. 2020. Insects rely on gustatory receptors (GRs) to encode different taste modalities, such as sweet and bitter. The structures of two sugar receptors have been determined (Ma et al. 2024).

ORs have been identified from four insect orders (Coleoptera, Lepidoptera, Diptera, and Hymenoptera). Although all ORs share the same G-protein coupled receptor structure with seven transmembrane domains, they present poor sequence homologies within and between species. D. melanogaster is the only insect species where Ors have been extensively studied from expression pattern establishment to functional investigations (Jacquin-Joly and Merlin, 2004). One OR type is selectively expressed in a subtype of olfactory receptor neurons, and one olfactory neuron expresses only one type of OR. In addition, all olfactory neurons expressing one OR type converge to the same glomerulus in the antennal lobe. The olfactory mechanism, thus, appears to be conserved between insects and vertebrates (Jacquin-Joly and Merlin, 2004). ORs have highly variable cell surface expression levels. The majority of both human and murine ORs depend on chaperone proteins to traffic from the endoplasmic reticulum to the cell surface, but a limited subset of ORs express at high levels independently of chaperones (Tewari and Matsunami 2023).

After the discovery of the complete repertoire of D. melanogaster Olfactory Receptors (ORs), candidate ORs have been identified from at least 12 insect species from four orders (Coleoptera, Lepidoptera, Diptera, and Hymenoptera). Although all ORs share the same G-protein coupled receptor structure with seven TMSs, they share poor sequence identity. One OR type is selectively expressed in a subtype of olfactory receptor neurons, and one olfactory neuron expresses only one type of OR. The olfactory mechanism, further, appears to be conserved between insects and vertebrates. The C-terminal region (TMSs4-7) of OR83b is involved in homodimer and heterodimer formation (with OR22a) which suggests why the C-termini of insect ORs are highly conserved. There may be two possible ion channel pathways, one formed by the TMS4-5 region with the intracellular pore-forming domain and the other formed by TM5-6 with the extracellular pore forming domain. Odorant receptors generally comprise the obligate co-receptor, Orco, and one of a family of highly divergent odorant 'tuning' receptors. The two subunits are thought to come together at some as-yet unknown stoichiometry to form a functional complex that is capable of both ionotropic and metabotropic signalling. Segments and residues involved in this interaction have been identified (Carraher et al. 2015).

Olfactory systems must detect and discriminate among an enormous variety of odorants. To contend with this challenge, diverse species have converged on a common strategy in which odorant identity is encoded through the combinatorial activation of large families of olfactory receptors, thus allowing a finite number of receptors to detect a vast chemical world. Del Mármol et al. 2021 offered structural and mechanistic insight into how an individual olfactory receptor can flexibly recognize diverse odorants. They found that the olfactory receptor MhOR5 from the jumping bristletail, Machilis hrabei, assembles as a homotetrameric odorant-gated ion channel with broad chemical tuning. Using cryo-EM, they elucidated the structure of MhOR5 in multiple gating states, alone and in complex with two of its agonists, the odorant eugenol and the insect repellent DEET. Both ligands are recognized through distributed hydrophobic interactions within the same geometrically simple binding pocket located in the transmembrane region of each subunit, suggesting a structural logic for the promiscuous chemical sensitivity of this receptor. Mutation of individual residues lining the binding pocket predictably altered the sensitivity of MhOR5 to eugenol and DEET and broadly reconfigured the receptor's tuning. Thus, diverse odorants share the same structural determinants for binding (Del Mármol et al. 2021).

The generalized reaction catalyzed by HORC is:

cations (in) cations (out)